Reaction: N8-acetylspermidine:oxygen oxidoreductase (propane-1,3-diamine-forming)
KEGG reaction R09075

[Equation]
N8-Acetylspermidine + Oxygen + H2O <=> 1,3-Diaminopropane + N4-Acetylaminobutanal + Hydrogen peroxide

[Compounds]
  H2O (C00001, H2O)
  Oxygen (C00007, O2)
  Hydrogen peroxide (C00027, H2O2)
  1,3-Diaminopropane (C00986, C3H10N2)
  N8-Acetylspermidine (C01029, C9H21N3O)
  N4-Acetylaminobutanal (C05936, C6H11NO2)

[Substrate-product pairs]
  1,3-Diaminopropane / N8-Acetylspermidine (RC00053)
  N8-Acetylspermidine / N4-Acetylaminobutanal (RC00225)
  Oxygen / Hydrogen peroxide (RC02755)

[Enzymes]
  N8-acetylspermidine oxidase (propane-1,3-diamine-forming) (EC 1.5.3.15)

[Cross-references]
  RHEA: 25975
